EC 6.2.1.12: 4-coumarate-CoA ligase (BRENDA) (part 2 of 7)
Reaction: ATP + 4-coumarate + CoA = AMP + diphosphate + 4-coumaroyl-CoA

Substrates and products:
- ATP-diphosphate exchange reaction is activated by cinnamate, dihydro-4-coumarate, caprylate and malonate; Petroselinum crispum [Knobloch 1977]
- absolute requirement for ATP; Petroselinum crispum [Knobloch 1977]
- high affinity for 4-coumarate and ferulate by isozyme Os4Cl4; Oryza sativa [Gui 2011]
- high affinity for 4-coumarate and ferulate by isozyme Os4Cl4, no activity with sinapate; Oryza sativa [Gui 2011]
- in ATP-diphosphate exchange reaction absolute specificity for cinnamate; Forsythia suspensa [Gross 1974]
- inactive against sinapic acid; Arabidopsis thaliana, Populus trichocarpa x Populus deltoides [Ehlting 1999, Allina 1998]
- inactive against sinapic acid and ferulic acid; Arabidopsis thaliana [Ehlting 1999]
- isoform 4CL1 is unable to utilize ferulate and sinapate; Robinia pseudoacacia [Lavhale 2018]
- isoform 4CL10 has no catalytic activity toward hydroxycinnamic acid compounds; Peucedanum praeruptorum [Liu 2017]
- isoform 4CL2 is inactive with 5-hydroxyferulate; Populus tremuloides [Lavhale 2018]
- isoform 4CL7 has no catalytic activity toward hydroxycinnamic acid compounds; Peucedanum praeruptorum [Liu 2017]
- most of angiosperm and gymnosperm enzymes are active with ferulate but not with sinapoate (?). The enzymes of Erythrina crista-galli, Robinia pseudoacacia and bamboo show considerable activity with sinapoate; Populus x canadensis, Platycladus orientalis, Metasequoia glyptostroboides, Erythrina crista-galli, Robinia pseudoacacia, Paulownia tomentosa, Phyllostachys bambusoides [Kutsuki 1982]
- no activity with benzoate and sinapate; Sorbus aucuparia [Gaid 2011]
- no activity with either sinapate or 4-hydroxybenzoate. The more hydroxyl groups are present, the better is the activity of the enzyme. Methoxy groups on the aromatic ring have a negative effect on enzyme activity. It is possible that methoxy groups cause a steric obstruction. No activity can be measured if there is no acryl group present in the substrate; Acetobacterium woodii [Hess 2011]
- no activity with ferulate, 5-hydroxyferylate, and sinapate; Plagiochasma appendiculatum [Gao 2015]
- no activity with sinapate; Oryza sativa, Pueraria montana var. lobata, Populus tomentosa [Sun 2013, Li 2014, Gui 2011, Rao 2015]
- no activity with sinapate and caffeate; Oryza sativa [Sun 2013]
- no activity with sinapate, ferulate and caffeate; Pueraria montana var. lobata [Li 2014]
- no activity with sinapic acid; Ocimum tenuiflorum, Ocimum tenuiflorum CIM AYU [Rastogi 2013]
- no reaction with 3,4-dimethoxycinnamate and sinapate; Glycine max [Lindermayr 2002]
- sinapate is not accepted as a substrate; Physcomitrium patens [Silber 2008]
- the enzyme does not activate sinapate, 2,4-dihydroxybenzoic acid, 4-hydroxybenzoic acid, acetylsalicylic acid, anthranilic acid, and (N-methyl)anthranilic acid; Ruta graveolens, Ruta graveolens R-20 [Endler 2008]
- the enzyme from different tissues varies significantly in substrate specificity; Avena sativa [Knogge 1981]
- the enzyme performs synthesis of (5,7-dihydroxy-4-chromanone)-propenoic acid in concert with chalcone synthase, chalcone isomerase, and flavanone 3-hydroxylase, fed with a number of aromatic acrylic acids, mechanism, overview; Saccharomyces cerevisiae [Chemler 2007]
- the isoform 4CL1 has a strong substrate preference for p-coumarate, but lacked the activity for ferulate and sinapate. The other hand, 4CL2 and 4CL3 display activity towards sinapate and also possess high activity towards caffeate as well as p-coumarate; Robinia pseudoacacia [Hamada 2004]
- 4-coumarate + MgATP2- + tetrapolyphosphate <=> adenosine 5'-pentaphosphate + ? (CoA omitted from the incubation mixture); Arabidopsis thaliana [Pietrowska-Borek 2003]
- 4-coumarate + MgATP2- + tripolyphosphate <=> adenosine 5'-tetraphosphate + ? (CoA omitted from the incubation mixture); Arabidopsis thaliana [Pietrowska-Borek 2003]
- AMP + 3-oxo-2-(2'-[Z]-pentenyl)-cyclopentane-1-butanoic acid + CoA -> ? (weak substrate); Arabidopsis thaliana [Kienow 2008]
- AMP + 3-oxo-2-(2'-[Z]-pentenyl)-cyclopentane-1-hexanoic acid + CoA -> ? (weak substrate); Arabidopsis thaliana [Kienow 2008]
- AMP + dinor-12-oxo-phytodienoic acid + CoA -> ?; Arabidopsis thaliana [Kienow 2008]
- ATP + (2E)-3-(4-hydroxy-3-methoxyphenyl)prop-2-enoic acid + CoA -> ?; Lithospermum erythrorhizon [Katsuyama 2008]
- ATP + 2-coumarate + CoA -> AMP + diphosphate + 2-coumaroyl-CoA; Glycine max, Petroselinum crispum, Arabidopsis thaliana, Peucedanum praeruptorum [Knobloch 1975, Knobloch 1977, Kienow 2008, Liu 2017]
- ATP + 3,4,5-trimethoxycinnamate + CoA -> AMP + diphosphate + 3,4,5-trimethoxycinnamoyl-CoA (isoenzyme 1 is active, isoenzyme 2 not); Glycine max [Knobloch 1975]
- ATP + 3,4,5-trimethoxycinnamate + CoA -> AMP + diphosphate + 3,4,5-trimethoxycinnamoyl-CoA (no activity); Solanum tuberosum, Petroselinum crispum [Rohdes 1975, Knobloch 1977]
- ATP + 3,4-dimethoxycinnamate + CoA -> AMP + diphosphate + 3,4-dimethoxycinnamoyl-CoA; Petroselinum crispum, Pisum sativum, Glycine max [Knobloch 1977, Wallis 1977, Lindermayr 2002]
- ATP + 3,4-dimethoxycinnamate + CoA -> AMP + diphosphate + 3,4-dimethoxycinnamoyl-CoA (84% of the activity relative to ferulate); Erythrina crista-galli [Kutsuki 1982]
- ATP + 3,4-dimethoxycinnamate + CoA -> AMP + diphosphate + 3,4-dimethoxycinnamoyl-CoA (isoenzyme 1 is active, isoenzyme 2 not); Glycine max [Knobloch 1975]
- ATP + 3,4-dimethoxycinnamate + CoA -> AMP + diphosphate + 3,4-dimethoxycinnamoyl-CoA (no activity); Solanum tuberosum [Rohdes 1975]
- ATP + 3,4-dimethoxycinnamate + CoA -> AMP + diphosphate + 3,4-dimethoxycinnamoyl-CoA (substrate for 4CL1 but not for 4CL2 and 4CL3); Glycine max [Lindermayr 2003]
- ATP + 3-coumarate + CoA -> AMP + diphosphate + 3-coumaroyl-CoA; Glycine max, Petroselinum crispum [Knobloch 1975, Knobloch 1977]
- ATP + 3-coumarate + CoA -> AMP + diphosphate + 3-coumaroyl-CoA (high activity); Arabidopsis thaliana [Kienow 2008]
- ATP + 3-methoxcinnamate + CoA -> AMP + diphosphate + 3-methoxycinnamoyl-CoA; Solanum tuberosum [Rohdes 1975]
- ATP + 4-coumarate + CoA -> AMP + diphosphate + 4-coumaroyl-CoA; Centaurium erythraea, Populus sp., Solanum tuberosum, Pinus taeda, Nicotiana tabacum, Glycine max, Lithospermum erythrorhizon, Cephalocereus senilis, Arabidopsis thaliana, Forsythia suspensa, Polyporus hispidus, Polyporus hispidus UBC 513, Petroselinum crispum, Pisum sativum, Avena sativa, Populus x canadensis, Platycladus orientalis, Metasequoia glyptostroboides, Robinia pseudoacacia, Paulownia tomentosa, Phyllostachys bambusoides, Prunus avium, Triticum aestivum, Salix babylonica, Forsythia sp., Lolium perenne, Populus trichocarpa x Populus deltoides, Populus tremuloides, Saccharomyces cerevisiae, Cocos nucifera, Larix gmelinii, Larix kaempferi, Larix sukaczewii, Larix sibirica, Larix cajanderi, Larix kamtschatica, Gossypium hirsutum, Pinus radiata, Rhaphiolepis bibas, Plagiochasma appendiculatum [Barillas 1997, Meng 1997, Becker-Andre 1991, Zhang 1997, Kajita 1996, Uhlmann 1993, Lee 1996, Yazaki 1995, Liu 1995, Lee 1995, Voo 1995, Lindl 1973, Gross 1974, Knobloch 1975, Rohdes 1975, Vance 1975, Knobloch 1977, Wallis 1977, Knogge 1981, Grand 1983, Kutsuki 1982, Phan 1983, Maule 1983, Feutry 1984a, Feutry 1984b]
- ATP + 4-coumarate + CoA -> AMP + diphosphate + 4-coumaroyl-CoA; further papers [Douglas 1987, Gross 1973, Lindermayr 2002, Stuible 2000, Stuible 2001, Lindermayr 2003, Heath 2002, Ehlting 1999, Ehlting 2001, Allina 1998, Harding 2002, Pietrowska-Borek 2003, Schneider 2003, Chemler 2007, Yun 2007, Chakraborty 2008, Khatab 2008, Zhang 2008, Wagner 2009, Shan 2008, Gao 2015, Chen 2014, Lavhale 2018]
- ATP + 4-coumarate + CoA -> AMP + diphosphate + 4-coumaroyl-CoA (100% activity); Ruta graveolens, Ruta graveolens R-20 [Endler 2008]
- ATP + 4-coumarate + CoA -> AMP + diphosphate + 4-coumaroyl-CoA (140% of the activity relative to ferulate); Erythrina crista-galli [Kutsuki 1982]
- ATP + 4-coumarate + CoA -> AMP + diphosphate + 4-coumaroyl-CoA (4-hydroxycinnamic acid, 98%, predominantly trans-isomer); Nicotiana tabacum [Yun 2006]
- ATP + 4-coumarate + CoA -> AMP + diphosphate + 4-coumaroyl-CoA (52% of the activity with caffeate); Acetobacterium woodii [Hess 2011]
- ATP + 4-coumarate + CoA -> AMP + diphosphate + 4-coumaroyl-CoA (94% of the activity relative to ferulate); Picea abies [Lhderitz 1982]
- ATP + 4-coumarate + CoA -> AMP + diphosphate + 4-coumaroyl-CoA (assay at pH 7.5); Fragaria x ananassa [Cao 2010]
- ATP + 4-coumarate + CoA -> AMP + diphosphate + 4-coumaroyl-CoA (best substrate); Oryza sativa, Ocimum tenuiflorum, Ocimum tenuiflorum CIM AYU [Sun 2013, Rastogi 2013]
- ATP + 4-coumarate + CoA -> AMP + diphosphate + 4-coumaroyl-CoA (best substrate for isoform 4CL2); Populus tremuloides [Lavhale 2018]
- ATP + 4-coumarate + CoA -> AMP + diphosphate + 4-coumaroyl-CoA (high activity); Arabidopsis thaliana, Oryza sativa [Kienow 2008, Gui 2011]
- ATP + 4-coumarate + CoA -> AMP + diphosphate + 4-coumaroyl-CoA (highest catalytic efficiency towards 4-coumarate); Physcomitrium patens [Silber 2008]
- ATP + 4-coumarate + CoA -> AMP + diphosphate + 4-coumaroyl-CoA (isoenzyme 4CL1 exhibits very high activity towards p-coumarate, isoenzymes 4CL2 and 4CL3 are active); Robinia pseudoacacia [Hamada 2004]
- ATP + 4-coumarate + CoA -> AMP + diphosphate + 4-coumaroyl-CoA (preferred substrate); Sorbus aucuparia [Gaid 2011]
- ATP + 4-coumarate + CoA -> AMP + diphosphate + 4-coumaroyl-CoA (preferred substrate of isoform 4CL1. Isoforms 4CL2 and 4CL3 also show high activity with 4-coumarate); Robinia pseudoacacia [Lavhale 2018]
- ATP + 4-coumarate + CoA => AMP + diphosphate + 4-coumaroyl-CoA; Lithospermum erythrorhizon [Katsuyama 2008]
- ATP + 4-coumarate + D-cysteine -> AMP + diphosphate + N-(4-coumaroyl)-D-cysteine; Arabidopsis thaliana [Mori 2021]
- ATP + 4-coumarate + D-leucine -> AMP + diphosphate + N-(4-coumaroyl)-D-leucine; Arabidopsis thaliana [Mori 2021]
- ATP + 4-coumarate + D-phenylalanine -> AMP + diphosphate + N-(4-coumaroyl)-D-phenylalanine; Arabidopsis thaliana [Mori 2021]
- ATP + 4-coumarate + D-serine -> AMP + diphosphate + N-(4-coumaroyl)-D-serine; Arabidopsis thaliana [Mori 2021]
- ATP + 4-coumarate + L-alanine -> AMP + diphosphate + N-(4-coumaroyl)-L-alanine; Arabidopsis thaliana [Mori 2021]
- ATP + 4-coumarate + L-homoserine -> AMP + diphosphate + N-(4-coumaroyl)-L-homoserine; Arabidopsis thaliana [Mori 2021]
- ATP + 4-coumarate + L-homoserine lactone -> AMP + diphosphate + N-(4-coumaroyl)-L-homoserine lactone; Arabidopsis thaliana [Mori 2021]
- ATP + 4-coumarate + L-serine -> AMP + diphosphate + N-(4-coumaroyl)-L-serine; Arabidopsis thaliana [Mori 2021]
- ATP + 4-methoxycinnamate + CoA -> AMP + diphosphate + 4-methoxycinnamoyl-CoA; Cephalocereus senilis, Solanum tuberosum, Petroselinum crispum [Liu 1995, Rohdes 1975, Knobloch 1977]
- ATP + 4-methoxycinnamate + CoA -> AMP + diphosphate + 4-methoxycinnamoyl-CoA (12% of the activity relative to 4-coumarate); Glycine max [Lindl 1973]
- ATP + 4-methoxycinnamate + CoA -> AMP + diphosphate + 4-methoxycinnamoyl-CoA (68% of the activity relative to ferulate); Erythrina crista-galli [Kutsuki 1982]
- ATP + 4-methoxycinnamate + CoA -> AMP + diphosphate + 4-methoxycinnamoyl-CoA (isoenzyme 1 is active, isoenzyme 2 not); Glycine max [Knobloch 1975]
- ATP + 4-methoxyferulate + CoA -> AMP + diphosphate + 4-methoxyferuloyl-CoA; Petroselinum crispum [Knobloch 1977]
- ATP + 5-hydroxyferulate + CoA -> AMP + diphosphate + 5-hydroxyferuloyl-CoA; Glycine max, Petroselinum crispum, Populus x canadensis, Triticum aestivum, Populus tremuloides [Knobloch 1975, Knobloch 1977, Kutsuki 1982, Maule 1983, Lavhale 2018]
- ATP + 5-hydroxyferulate + CoA -> AMP + diphosphate + 5-hydroxyferuloyl-CoA (17% of the activity relative to ferulate); Erythrina crista-galli [Kutsuki 1982]
- ATP + 5-hydroxyferulate + CoA -> AMP + diphosphate + 5-hydroxyferuloyl-CoA (18% of the activity relative to ferulate); Picea abies [Lhderitz 1982]
- ATP + 5-hydroxyferulate + CoA -> AMP + diphosphate + 5-hydroxyferuloyl-CoA (41% of the activity relative to p-hydroxycinnamate); Populus sp. [Meng 1997]
- ATP + 5-hydroxyferulate + CoA -> AMP + diphosphate + 5-hydroxyferuloyl-CoA (best substrate for isoform 4CL1); Populus tremuloides [Lavhale 2018]
- ATP + 5-hydroxyferulate + CoA -> AMP + diphosphate + 5-hydroxyferuloyl-CoA (isoenzyme 4CL2, weak activity, isoenzyme 4CL1 and 4CL3 show no activity); Robinia pseudoacacia [Hamada 2004]
- ATP + 5-hydroxyferulate + CoA -> AMP + diphosphate + 5-hydroxyferuloyl-CoA (isoenzyme I is active, no activity is detectable with isoenzyme II and III); Populus x canadensis [Grand 1983]
- ATP + acetate + CoA -> AMP + diphosphate + acetyl-CoA; Arabidopsis thaliana [Kienow 2008]
- ATP + caffeate + CoA -> AMP + diphosphate + caffeoyl-CoA; Cephalocereus senilis, Pinus taeda, Glycine max, Solanum tuberosum, Polyporus hispidus, Polyporus hispidus UBC 513, Petroselinum crispum, Pisum sativum, Populus x canadensis, Triticum aestivum, Salix babylonica, Arabidopsis thaliana, Populus trichocarpa x Populus deltoides, Populus tremuloides, Physcomitrium patens, Sorbus aucuparia, Oryza sativa, Acetobacterium woodii, Peucedanum praeruptorum, Plagiochasma appendiculatum, Populus tomentosa, Nicotiana tabacum [Liu 1995, Voo 1995, Knobloch 1975, Rohdes 1975, Vance 1975, Knobloch 1977, Wallis 1977, Kutsuki 1982, Maule 1983, Feutry 1984b, Lindermayr 2002, Stuible 2000, Stuible 2001, Lindermayr 2003, Ehlting 1999, Allina 1998, Harding 2002, Pietrowska-Borek 2003, Schneider 2003, Silber 2008, Gaid 2011, Gui 2011, Hess 2011, Liu 2017, Gao 2015]
- ATP + caffeate + CoA -> AMP + diphosphate + caffeoyl-CoA; further papers [Chen 2014, Rao 2015, Li 2015a, Li 2015b]
- ATP + caffeate + CoA -> AMP + diphosphate + caffeoyl-CoA (14% of the activity relative to 4-coumarate); Glycine max [Lindl 1973]
- ATP + caffeate + CoA -> AMP + diphosphate + caffeoyl-CoA (48% activity compared to 4-coumarate); Ruta graveolens, Ruta graveolens R-20 [Endler 2008]
- ATP + caffeate + CoA -> AMP + diphosphate + caffeoyl-CoA (48% of the activity relative to ferulate); Erythrina crista-galli [Kutsuki 1982]
- ATP + caffeate + CoA -> AMP + diphosphate + caffeoyl-CoA (61% of the activity relative to p-hydroxycinnamate); Populus sp. [Meng 1997]
- ATP + caffeate + CoA -> AMP + diphosphate + caffeoyl-CoA (86% activity compared to 4-coumarate); Ruta graveolens, Ruta graveolens R-20 [Endler 2008]
- ATP + caffeate + CoA -> AMP + diphosphate + caffeoyl-CoA (86% of the activity relative to ferulate); Picea abies [Lhderitz 1982]
- ATP + caffeate + CoA -> AMP + diphosphate + caffeoyl-CoA (at 4% of the activity relative to 4-coumarate); Centaurium erythraea [Barillas 1997]
- ATP + caffeate + CoA -> AMP + diphosphate + caffeoyl-CoA (high activity); Arabidopsis thaliana [Kienow 2008]
- ATP + caffeate + CoA -> AMP + diphosphate + caffeoyl-CoA (isoenzyme 4CL1, 4CL2 and 4CL3 show activity); Robinia pseudoacacia [Hamada 2004]
- ATP + caffeate + CoA -> AMP + diphosphate + caffeoyl-CoA (isoenzyme III is active, no activity is detectable with isoenzyme I and II); Populus x canadensis [Grand 1983]
- ATP + caffeate + CoA -> AMP + diphosphate + caffeoyl-CoA (isoforms 4CL2 and 4CL3 show high activity with caffeate); Robinia pseudoacacia [Lavhale 2018]
- ATP + caffeate + CoA -> AMP + diphosphate + caffeoyl-CoA (low activity); Oryza sativa [Sun 2013, Gui 2011]
- ATP + caffeate + CoA -> AMP + diphosphate + caffeoyl-CoA (same activity as with 4-coumarate); Pinus taeda [Harding 2002]
- ATP + caffeic acid + CoA -> AMP + diphosphate + caffeoyl-CoA (3,4-dihydroxycinnamic acid, 98%); Nicotiana tabacum [Yun 2006]
- ATP + caffeic acid + CoA -> AMP + diphosphate + caffeoyl-CoA (3,4-dihydroxycinnamic acid, 98%, predominantly trans-isomer); Nicotiana tabacum [Yun 2006]
- ATP + cinnamate + CoA -> AMP + diphosphate + cinnamoyl-CoA; Cephalocereus senilis, Pinus taeda, Glycine max, Petroselinum crispum, Arabidopsis thaliana, Oryza sativa, Peucedanum praeruptorum, Plagiochasma appendiculatum, Populus tomentosa [Liu 1995, Voo 1995, Knobloch 1975, Knobloch 1977, Lindermayr 2002, Lindermayr 2003, Ehlting 1999, Pietrowska-Borek 2003, Kienow 2008, Gui 2011, Liu 2017, Gao 2015, Chen 2014, Rao 2015]
- ATP + cinnamate + CoA -> AMP + diphosphate + cinnamoyl-CoA (10% of the activity relative to 4-coumarate); Glycine max [Lindl 1973]
- ATP + cinnamate + CoA -> AMP + diphosphate + cinnamoyl-CoA (14% of the activity relative to ferulate); Picea abies [Lhderitz 1982]
- ATP + cinnamate + CoA -> AMP + diphosphate + cinnamoyl-CoA (5.0% activity compared to 4-coumarate); Ruta graveolens, Ruta graveolens R-20 [Endler 2008]
- ATP + cinnamate + CoA -> AMP + diphosphate + cinnamoyl-CoA (54% activity compared to 4-coumarate); Ruta graveolens, Ruta graveolens R-20 [Endler 2008]
- ATP + cinnamate + CoA -> AMP + diphosphate + cinnamoyl-CoA (9% of the activity with caffeate); Acetobacterium woodii [Hess 2011]
- ATP + cinnamate + CoA -> AMP + diphosphate + cinnamoyl-CoA (low activity); Oryza sativa [Gui 2011]
- ATP + cinnamate + CoA -> AMP + diphosphate + cinnamoyl-CoA (roughly 30% of activity); Populus trichocarpa x Populus deltoides [Allina 1998]
- ATP + cinnamate + CoA -> AMP + diphosphate + cinnamoyl-CoA (same Vmax like 4-coumarate); Arabidopsis thaliana [Ehlting 1999]
- ATP + cinnamate + CoA => AMP + diphosphate + cinnamoyl-CoA; Lithospermum erythrorhizon, Physcomitrium patens [Katsuyama 2008, Silber 2008]
- ATP + cinnamic acid + CoA -> AMP + diphosphate + cinnamoyl-CoA (3-phenyl-2-propenoic acid, 98%); Nicotiana tabacum [Yun 2006]
- ATP + decanoate + CoA -> AMP + diphosphate + decanoyl-CoA (weak substrate); Arabidopsis thaliana [Kienow 2008]
- ATP + dihydro-4-coumarate + CoA -> AMP + diphosphate + dihydro-4-coumaroyl-CoA; Plagiochasma appendiculatum [Gao 2015]
- ATP + ferulate + CoA -> AMP + diphosphate + feruloyl-CoA; Cephalocereus senilis, Pinus taeda, Forsythia suspensa, Glycine max, Solanum tuberosum, Polyporus hispidus, Polyporus hispidus UBC 513, Petroselinum crispum, Pisum sativum, Picea abies, Populus x canadensis, Erythrina crista-galli, Triticum aestivum, Salix babylonica, Forsythia sp., Arabidopsis thaliana, Physcomitrium patens, Oryza sativa, Peucedanum praeruptorum, Populus tomentosa, Nicotiana tabacum [Liu 1995, Voo 1995, Gross 1974, Knobloch 1975, Rohdes 1975, Vance 1975, Knobloch 1977, Wallis 1977, Lhderitz 1982, Grand 1983, Kutsuki 1982, Maule 1983, Feutry 1984b, Gross 1973, Lindermayr 2002, Ehlting 1999, Kienow 2008, Silber 2008, Gui 2011, Liu 2017, Chen 2014, Rao 2015, Li 2015b]
- ATP + ferulate + CoA -> AMP + diphosphate + feruloyl-CoA (16% of the activity with caffeate); Acetobacterium woodii [Hess 2011]
- ATP + ferulate + CoA -> AMP + diphosphate + feruloyl-CoA (2.5% activity compared to 4-coumarate); Ruta graveolens, Ruta graveolens R-20 [Endler 2008]
- ATP + ferulate + CoA -> AMP + diphosphate + feruloyl-CoA (3% of the activity relative to 4-coumarate); Centaurium erythraea [Barillas 1997]
- ATP + ferulate + CoA -> AMP + diphosphate + feruloyl-CoA (49% of the activity relative to 4-coumarate); Glycine max [Lindl 1973]
- ATP + ferulate + CoA -> AMP + diphosphate + feruloyl-CoA (50.5% activity compared to 4-coumarate); Ruta graveolens, Ruta graveolens R-20 [Endler 2008]
- ATP + ferulate + CoA -> AMP + diphosphate + feruloyl-CoA (67% of the activity relative to p-hydroxycinnamate); Populus sp. [Meng 1997]
- ATP + ferulate + CoA -> AMP + diphosphate + feruloyl-CoA (M293P/K320L mutant enzyme, no substrate for wild type enzyme); Arabidopsis thaliana [Pietrowska-Borek 2003]
- ATP + ferulate + CoA -> AMP + diphosphate + feruloyl-CoA (good substrate for isoform 4CL4); Populus tomentosa [Rao 2015]
- ATP + ferulate + CoA -> AMP + diphosphate + feruloyl-CoA (good substrate for isoform 4CL5); Populus tomentosa [Rao 2015]
- ATP + ferulate + CoA -> AMP + diphosphate + feruloyl-CoA (high activity); Oryza sativa [Gui 2011]
- ATP + ferulate + CoA -> AMP + diphosphate + feruloyl-CoA (isoenzyme 4CL2 and 4CL3 are active, no activity with isoenzyme 4CL1); Robinia pseudoacacia [Hamada 2004]
- ATP + ferulate + CoA -> AMP + diphosphate + feruloyl-CoA (only 4CL1 and 4CL3, no substrate for 4CL2, some 4CL2 mutants are active with ferulate); Arabidopsis thaliana [Stuible 2001]
- ATP + ferulate + CoA -> AMP + diphosphate + feruloyl-CoA (only 4CL1, no substrate for 4CL2); Arabidopsis thaliana, Populus tremuloides [Ehlting 2001, Harding 2002]
- ATP + ferulate + CoA -> AMP + diphosphate + feruloyl-CoA (roughly 60% of activity); Populus trichocarpa x Populus deltoides [Allina 1998]
- ATP + ferulate + CoA -> AMP + diphosphate + feruloyl-CoA (same activity as with 4-coumarate); Pinus taeda [Harding 2002]
- ATP + ferulate + CoA -> AMP + diphosphate + feruloyl-CoA (strong preference for ferulate by isozyme Os4CL2, high activity); Oryza sativa [Gui 2011]
- ATP + ferulate + CoA -> AMP + diphosphate + feruloyl-CoA (substrate for 4CL1 and 4CL2, very poor substrate for 4CL3); Glycine max [Lindermayr 2003]
- ATP + ferulate + CoA -> AMP + diphosphate + feruloyl-CoA (very poor substrate for the wild type enzyme, effective substrate for M293P/K320L mutant enzyme); Arabidopsis thaliana [Schneider 2003]
- ATP + ferulate + CoA -> AMP + diphosphate + ferulyl-CoA; Sorbus aucuparia [Gaid 2011]
- ATP + ferulic acid + CoA -> AMP + diphosphate + 4-feruloyl-CoA (4-hydroxy-3-methoxycinnamic acid, 99%); Nicotiana tabacum [Yun 2006]
- ATP + heptanoate + CoA -> AMP + diphosphate + heptanoyl-CoA; Arabidopsis thaliana [Kienow 2008]
- ATP + hexadecanoate + CoA -> AMP + diphosphate + hexadecanoyl-CoA (weak substrate); Arabidopsis thaliana [Kienow 2008]
- ATP + hexanoate + CoA -> AMP + diphosphate + hexanoyl-CoA; Arabidopsis thaliana [Kienow 2008, Mori 2021]
- ATP + indole propanoic acid + CoA -> ?; Arabidopsis thaliana [Kienow 2008]
- ATP + isoferulate + CoA -> AMP + diphosphate + isoferuloyl-CoA; Glycine max, Petroselinum crispum, Pisum sativum, Peucedanum praeruptorum [Knobloch 1975, Knobloch 1977, Wallis 1977, Liu 2017]
- ATP + isoferulate + CoA -> AMP + diphosphate + isoferuloyl-CoA (as effective as ferulate); Erythrina crista-galli [Kutsuki 1982]
- ATP + nonanoate + CoA -> AMP + diphosphate + nonanoyl-CoA; Arabidopsis thaliana [Kienow 2008]
- ATP + octadecanoate + CoA -> AMP + diphosphate + octadecanoyl-CoA (weak substrate); Arabidopsis thaliana [Kienow 2008]
- ATP + octanoate + CoA -> AMP + diphosphate + octanoyl-CoA; Arabidopsis thaliana [Kienow 2008]
- ATP + oleate + CoA -> AMP + diphosphate + oleoyl-CoA; Arabidopsis thaliana [Kienow 2008]
- ATP + propanoate + CoA -> AMP + diphosphate + propanoyl-CoA (weak substrate); Arabidopsis thaliana [Kienow 2008]
- ATP + sinapate + CoA -> AMP + diphosphate + sinapoyl-CoA; Glycine max, Arabidopsis thaliana, Oryza sativa [Lindermayr 2002, Pietrowska-Borek 2003, Gui 2011]
- ATP + sinapate + CoA -> AMP + diphosphate + sinapoyl-CoA (isoenzymes 4CL2 and 4CL3 are active, isoenzyme 4CL1 is inactive); Robinia pseudoacacia [Hamada 2004]
- ATP + sinapate + CoA -> AMP + diphosphate + sinapoyl-CoA (isoforms 4CL2 and 4CL3 show high activity with sinapate); Robinia pseudoacacia [Lavhale 2018]
- ATP + sinapate + CoA -> AMP + diphosphate + sinapoyl-CoA (substrate for 4CL1 but not for 4CL2 and 4CL3); Glycine max [Lindermayr 2003]
- ATP + sinapic acid + CoA -> AMP + diphosphate + 4-sinapoyl-CoA (3,5-dimethoxy-4-hydroxycinnamic acid, 98%, predominantly trans isomer); Nicotiana tabacum [Yun 2006]

References:
[Barillas 1997] Barillas, W.; Beerhues, L. 3-Hydroxybenzoate:coenzyme A ligase and 4-coumarate:coenzyme A ligase from cultured cells of Centaurium erythraea (1997), Planta, 202, 112-116.
[Meng 1997] Meng, H.; Campbell, W.H. Facile enzymic synthesis of caffeoyl CoA (1997), Phytochemistry, 44, 605-608.
[Becker-Andre 1991] Becker-Andre, M.; Schulze-Lefert, P.; Hahlbrock, K. Structural comparison, modes of expression, and putative cis-acting elements of the two 4-coumarate:CoA ligase genes in potato (1991), J. Biol. Chem., 266, 8551-8559.
[Zhang 1997] Zhang, X.H.; Chiang, V.L. Molecular cloning of 4-coumarate:coenzyme A ligase in loblolly pine and the roles of this enzyme in the biosynthesis of lignin in compression wood (1997), Plant Physiol., 113, 65-74.
[Kajita 1996] Kajita, S.; Katayama, Y.; Omori, S. Alterations in the biosynthesis of lignin in transgenic plants with chimeric genes for 4-coumarate:coenzyme A ligase (1996), Plant Cell Physiol., 37, 957-965.
[Uhlmann 1993] Uhlmann, A.; Ebel, J. Molecular cloning and expression of 4-coumarate:coenzyme A ligase, an enzyme involved in the resistance response of soybean (Glycine max L.) against pathogen attack (1993), Plant Physiol., 102, 1147-1156.
[Lee 1996] Lee, D.; Douglas, C.J. Two divergent members of a tobacco 4-coumarate:coenzyme A ligase (4CL) gene family. cDNA structure, gene inheritance and expression, and properties of recombinant proteins (1996), Plant Physiol., 112, 193-205.
[Yazaki 1995] Yazaki, K.; Tabata, M. Isolation and characterization of two cDNAs encoding 4-coumarate:CoA ligase in Lithospermum cell culture (1995), Plant Cell Physiol., 36, 1319-1329.
[Liu 1995] Liu, Q.; Bonness, M.S.; Liu, M.; Seradge, E.; Dixon, R.A.; Mabry, T.J. Enzymes of B-ring-deoxy flavonoid biosynthesis in elicited cell cultures of "old man" cactus (Cephalocereus senilis) (1995), Arch. Biochem. Biophys., 321, 397-404.
[Lee 1995] Lee, D.; Ellard, M.; Wanner, L.A.; Davis, K.R.; Douglas, C.J. The Arabidopsis thaliana 4-coumarate: CoA ligase (4CL) gene: stress and developmentally regulated expression and nucleotide sequence of its cDNA (1995), Plant Mol. Biol., 28, 871-884.
[Voo 1995] Voo, K.S.; Whetten, R.W.; O'Malley, D.M.; Sederoff, R.R. 4-Coumarate:coenzyme A ligase from loblolly pine xylem. Isolation characterization, and complementary DNA cloning (1995), Plant Physiol., 108, 85-97.
[Lindl 1973] Lindl, T.; Kreuzaler, F.; Hahlbrock, K. Synthesis of p-coumaryl coenzyme A with a partially purified p-coumarate:CoA ligase from cell suspension cultures of soybean (Glycine max) (1973), Biochim. Biophys. Acta, 302, 457-464.
[Gross 1974] Gross, G.G.; Zenk, M.H. Isolation and properties of hydroxycinnamate:CoA ligase from lignifying tissues of Forsythia (1974), Eur. J. Biochem., 42, 453-459.
[Knobloch 1975] Knobloch, K.H.; Hahlbrock, K. Isoenzymes of p-coumarate:CoA ligase from cell suspension cultures of Glycine max (1975), Eur. J. Biochem., 52, 311-320.
[Rohdes 1975] Rohdes, M.J.C.; Wooltorton, L.S.C. The p-coumaryl CoA ligase of potato tubers (1975), Phytochemistry, 14, 2161-2164.
[Vance 1975] Vance, C.P.; Nambudiri, A.M.D.; Wat, C.K.; Towers, G.H.N. Isolation and properties of hydroxycinnamate:CoA ligase from Polyporus hispidus (1975), Phytochemistry, 14, 967-969.
[Knobloch 1977] Knobloch, K.H.; Hahlbrock, K. 4-Coumarate:CoA ligase from cell suspension cultures of Petroselinum hortense Hoffm. (1977), Arch. Biochem. Biophys., 184, 237-248.
[Wallis 1977] Wallis, P.J.; Rhodes, M.J.C. Multiple forms of hydroxycinnamate:CoA ligase in etiolated pea seedlings (1977), Phytochemistry, 16, 1891-1894.
[Knogge 1981] Knogge, W.; Beulen, C.; Weissenböck, G. Distribution of phenylalanine ammonia-lyase and 4-coumarate:CoA ligase in oat primary leaf tissues (1981), Z. Naturforsch. C, 36, 389-395.
[Lhderitz 1982] Lhderitz, T.; Schatz, G.; Grisebach, H. Enzymic synthesis of lignin precursors. Purification and properties of 4-coumarate:CoA ligase from cambial sap of spruce (Picia abies L.) (1982), Eur. J. Biochem., 123, 583-586.
[Grand 1983] Grand, C.; Boudet, A.; Boudet, A.M. Isoenzymes of hydroxycinnamate:CoA ligase from poplar stems. Properties and tissue distribution (1983), Planta, 158, 225-229.
[Kutsuki 1982] Kutsuki, H.; Shimada, M.; Higuchi, T. Distribution and roles of p-hydroxycinnamate:CoA ligase in lignin biosynthesis (1982), Phytochemistry, 21, 267-271.
[Phan 1983] Phan, C.T.; Letouze, R. A comparative study of chlorophyll, phenolic and protein contents, and of hydroxycinnamate:CoA ligase activity of normal and "vitreous " plants (Prunus avium L.) obtained in vitro (1983), Plant Sci. Lett., 31, 323-327.
[Maule 1983] Maule, A.J.; Ride, J.P. Cinnamate 4-hydroxylase and hydroxacinnamate:CoA ligase in wheat leaves infected with Botrytis cinerea (1983), Phytochemistry, 22, 1113-1116.
[Feutry 1984a] Feutry, A.; Letouze, R. Light-dark modulation of hydroxycinnamate:CoA ligase activity from stems of Salix babylonica cultivated in vitro (1984), Planta, 162, 311-315.
[Feutry 1984b] Feutry, A.; Letouze, R. Properties of hydroxycinnamate:CoA ligase from stems of Salix babylonica cultured in vitro (1984), Phytochemistry, 23, 1557-1559.
[Douglas 1987] Douglas, C.; Hoffmann, H.; Schulz, W.; Hahlbrock, K. Structure and elicitor or u.v.light -stimulated expression of two 4-coumarate:CoA ligase genes in parsley (1987), EMBO J., 6, 1189-1195.
[Gross 1973] Gross, G.G.; Stöckigt, J.; Mansell, R.L.; Zenk, M.H. Three novel enzymes involved in the reduction of ferulic acid to coniferyl alcohol in higher plants: ferulate:CoA Ligase, feruloyl-CoA reductase and coniferyl alcohol oxidoreductase (1973), FEBS Lett., 31, 283-286.
[Lindermayr 2002] Lindermayr, C.; Mollers, B.; Fliegmann, J.; Uhlmann, A.; Lottspeich, F.; Meimberg, H.; Ebel, J. Divergent members of a soybean (Glycine max L.) 4-coumarate:coenzyme A ligase gene family (2002), Eur. J. Biochem., 269, 1304-1315.
[Stuible 2000] Stuible, H.; Buttner, D.; Ehlting, J.; Hahlbrock, K.; Kombrink, E. Mutational analysis of 4-coumarate:CoA ligase identifies functionally important amino acids and verifies its close relationship to other adenylate-forming enzymes (2000), FEBS Lett., 467, 117-122.
[Stuible 2001] Stuible, H.P.; Kombrink, E. Identification of the substrate specificity-conferring amino acid residues of 4-coumarate:coenzyme A ligase allows the rational design of mutant enzymes with new catalytic properties (2001), J. Biol. Chem., 276, 26893-26897.
[Lindermayr 2003] Lindermayr, C.; Fliegmann, J.; Ebel, J. Deletion of a single amino acid residue from different 4-coumarate:CoA ligases from soybean results in the generation of new substrate specificities (2003), J. Biol. Chem., 278, 2781-2786.
[Heath 2002] Heath, R.; McInnes, R.; Lidgett, A.; Huxley, H.; Lynch, D.; Jones, E.; Mahoney, N.; Spangenberg, G. Isolation and characterisation of three 4-coumarate: CoA-ligase homologue cDNAs from perennial ryegrass (Lolium perenne) (2002), J. Plant Physiol., 159, 773-779.
[Ehlting 1999] Ehlting, J.; Buttner, D.; Wang, Q.; Douglas, C.J.; Somssich, I.E.; Kombrink, E. Three 4-coumarate:coenzyme A ligases in Arabidopsis thaliana represent two evolutionarily divergent classes in angiosperms (1999), Plant J., 19, 9-20.
[Ehlting 2001] Ehlting, J.; Shin, J.J.; Douglas, C.J. Identification of 4-coumarate:coenzyme A ligase (4CL) substrate recognition domains (2001), Plant J., 27, 455-465.
[Allina 1998] Allina, S.M.; Pri-Hadash, A.; Theilmann, D.A.; Ellis, B.E.; Douglas, C.J. 4-Coumarate:coenzyme A ligase in hybrid poplar. Properties of native enzymes, cDNA cloning, and analysis of recombinant enzymes (1998), Plant Physiol., 116, 743-754.
[Harding 2002] Harding, S.A.; Leshkevich, J.; Chiang, V.L.; Tsai, C.J. Differential substrate inhibition couples kinetically distinct 4-coumarate: coenzyme A ligases with spatially distinct metabolic roles in quaking aspen (2002), Plant Physiol., 128, 428-438.
[Pietrowska-Borek 2003] Pietrowska-Borek, M.; Stuible, H.P.; Kombrink, E.; Guranowski, A. 4-Coumarate:coenzyme A ligase has the catalytic capacity to synthesize and reuse various (di)adenosine polyphosphates (2003), Plant Physiol., 131, 1401-1410.
[Schneider 2003] Schneider, K.; Hovel, K.; Witzel, K.; Hamberger, B.; Schomburg, D.; Kombrink, E.; Stuible, H.P. The substrate specificity-determining amino acid code of 4-coumarate:CoA ligase (2003), Proc. Natl. Acad. Sci. USA, 100, 8601-8606.
[Hamada 2004] Hamada, K.; Nishida, T.; Yamauchi, K.; Fukushima, K.; Kondo, R.; Tsutsumi, Y. 4-Coumarate:coenzyme A ligase in black locust (Robinia pseudoacacia) catalyses the conversion of sinapate to sinapoyl-CoA (2004), J. Plant Res., 117, 303-310.
[Chemler 2007] Chemler, J.A.; Yan, Y.; Leonard, E.; Koffas, M.A. Combinatorial mutasynthesis of flavonoid analogues from acrylic acids in microorganisms (2007), Org. Lett., 9, 1855-1858.
[Yun 2006] Yun, M.S.; Chen, W.; Deng, F.; Kiyokawa, T.; Mametsuka, K.; Yogo, Y. An in vitro screening assay to discover novel inhibitors of 4-coumarate:CoA ligase (2006), Pest Manag. Sci., 62, 1065-1071.
[Yun 2007] Yun, M.S.; Chen, W.; Deng, F.; Yogo, Y. Propanil and swep inhibit 4-coumarate:CoA ligase activity in vitro (2007), Pest Manag. Sci., 63, 815-820.
[Chakraborty 2008] Chakraborty, M.; Karun, A.; Mitra, A. Accumulation of phenylpropanoid derivatives in chitosan-induced cell suspension culture of Cocos nucifera (2008), J. Plant Physiol., 166, 63-71.
[Khatab 2008] Khatab, I.A.; Ishiyama, H.; Inomata, N.; Wang, X.; Szmidt, A.E. Phylogeography of Eurasian Larix species inferred from nucleotide variation in two nuclear genes (2008), Genes Genet. Syst., 83, 55-66.
[Kienow 2008] Kienow, L.; Schneider, K.; Bartsch, M.; Stuible, H.P.; Weng, H.; Miersch, O.; Wasternack, C.; Kombrink, E. Jasmonates meet fatty acids: functional analysis of a new acyl-coenzyme A synthetase family from Arabidopsis thaliana (2008), J. Exp. Bot., 59, 403-419.
[Katsuyama 2008] Katsuyama, Y.; Matsuzawa, M.; Funa, N.; Horinouchi, S. Production of curcuminoids by Escherichia coli carrying an artificial biosynthesis pathway (2008), Microbiology, 154, 2620-2628.
[Silber 2008] Silber, M.V.; Meimberg, H.; Ebel, J. Identification of a 4-coumarate:CoA ligase gene family in the moss, Physcomitrella patens (2008), Phytochemistry, 69, 2449-2456.
[Zhang 2008] Zhang, J.; Turley, R.B.; Stewart, J.M. Comparative analysis of gene expression between CMS-D8 restored plants and normal non-restoring fertile plants in cotton by differential display (2008), Plant Cell Rep., 27, 553-561.
[Endler 2008] Endler, A.; Martens, S.; Wellmann, F.; Matern, U. Unusually divergent 4-coumarate:CoA-ligases from Ruta graveolens L (2008), Plant Mol. Biol., 67, 335-346.
[Wagner 2009] Wagner, A.; Donaldson, L.; Kim, H.; Phillips, L.; Flint, H.; Steward, D.; Torr, K.; Koch, G.; Schmitt, U.; Ralph, J. Lignin manipulations in the coniferous gymnosperm Pinus radiata (2009), Plant Physiol., 149, 370-383.
[Shan 2008] Shan, L.L.; Li, X.; Wang, P.; Cai, C.; Zhang, B.; Sun, C.D.; Zhang, W.S.; Xu, C.J.; Ferguson, I.; Chen, K.S. Characterization of cDNAs associated with lignification and their expression profiles in loquat fruit with different lignin accumulation (2008), Planta, 227, 1243-1254.
[Cao 2010] Cao, S.; Hu, Z.; Zheng, Y.; Lu, B. Effect of BTH on anthocyanin content and activities of related enzymes in Strawberry after harvest (2010), J. Agric. Food Chem., 58, 5801-5805.
[Sun 2013] Sun, H.; Li, Y.; Feng, S.; Zou, W.; Guo, K.; Fan, C.; Si, S.; Peng, L. Analysis of five rice 4-coumarate:coenzyme A ligase enzyme activity and stress response for potential roles in lignin and flavonoid biosynthesis in rice (2013), Biochem. Biophys. Res. Commun., 430, 1151-1156.
[Li 2014] Li, Z.; Li, C.; Li, J.; Zhang, Y. Molecular cloning and functional characterization of two divergent 4-coumarate: coenzyme a ligases from Kudzu (Pueraria lobata) (2014), Biol. Pharm. Bull., 37, 113-122.
[Gaid 2011] Gaid, M.M.; Scharnhop, H.; Ramadan, H.; Beuerle, T.; Beerhues, L. 4-Coumarate:CoA ligase family members from elicitor-treated Sorbus aucuparia cell cultures (2011), J. Plant Physiol., 168, 944-951.
[Rastogi 2013] Rastogi, S.; Kumar, R.; Chanotiya, C.S.; Shanker, K.; Gupta, M.M.; Nagegowda, D.A.; Shasany, A.K. 4-coumarate: CoA ligase partitions metabolites for eugenol biosynthesis (2013), Plant Cell Physiol., 54, 1238-1252.
[Gui 2011] Gui, J.; Shen, J.; Li, L. Functional characterization of evolutionarily divergent 4-coumarate:coenzyme a ligases in rice (2011), Plant Physiol., 157, 574-586.
[Hess 2011] Hess, V.; Vitt, S.; Müller, V. A caffeyl-coenzyme A synthetase initiates caffeate activation prior to caffeate reduction in the acetogenic bacterium Acetobacterium woodii (2011), J. Bacteriol., 193, 971-978.
[Liu 2017] Liu, T.; Yao, R.; Zhao, Y.; Xu, S.; Huang, C.; Luo, J.; Kong, L. Cloning, functional characterization and site-directed mutagenesis of 4-coumarate coenzyme A ligase (4CL) involved in coumarin biosynthesis in Peucedanum praeruptorum Dunn (2017), Front. Plant Sci., 8, 4-4 .
[Gao 2015] Gao, S.; Yu, H.N.; Xu, R.X.; Cheng, A.X.; Lou, H.X. Cloning and functional characterization of a 4-coumarate CoA ligase from liverwort Plagiochasma appendiculatum (2015), Phytochemistry, 111, 48-58 .
[Chen 2014] Chen, H.Y.; Babst, B.A.; Nyamdari, B.; Hu, H.; Sykes, R.; Davis, M.F.; Harding, S.A.; Tsai, C.J. Ectopic expression of a loblolly pine class II 4-coumarate CoA ligase alters soluble phenylpropanoid metabolism but not lignin biosynthesis in Populus (2014), Plant Cell Physiol., 55, 1669-1678 .
[Rao 2015] Rao, G.; Pan, X.; Xu, F.; Zhang, Y.; Cao, S.; Jiang, X.; Lu, H. Divergent and overlapping function of five 4-coumarate/coenzyme A ligases from Populus tomentosa (2015), Plant Mol. Biol. Rep., 33, 841-854 .
[Li 2015a] Li, Y.; Kim, J.I.; Pysh, L.; Chapple, C. Four isoforms of Arabidopsis 4-coumarate CoA ligase have overlapping yet distinct roles in phenylpropanoid metabolism (2015), Plant Physiol., 169, 2409-2421 .
[Li 2015b] Li, Z.; Nair, S.K. Structural basis for specificity and flexibility in a plant 4-coumarate CoA ligase (2015), Structure, 23, 2032-2042 .
[Mori 2021] Mori, T.; Wanibuchi, K.; Morita, H.; Abe, I. amide bond formation using 4-coumarate CoA ligase from Arabidopsis thaliana (2021), Chem. Pharm. Bull., 69, 717-720.
[Lavhale 2018] Lavhale, S.G.; Kalunke, R.M.; Giri, A.P. Structural, functional and evolutionary diversity of 4-coumarate-CoA ligase in plants (2018), Planta, 248, 1063-1078.